EC 2.4.2.52: triphosphoribosyl-dephospho-CoA synthase

Other names: 2'-(5''-triphosphoribosyl)-3-dephospho-CoA synthase
Class: Transferases (EC 2.-.-.-) > Glycosyltransferases (EC 2.4.-.-) > Pentosyltransferases (EC 2.4.2.-)
Reaction catalysed:
- 3'-dephospho-CoA + ATP = 2'-(5''-triphospho-alpha-D-ribosyl)-3'-dephospho-CoA + adenine
Rhea reactions: 3'-dephospho-CoA + ATP = 2'-(5''-triphospho-alpha-D-ribosyl)-3'-dephospho-CoA + adenine (RHEA:15117)
Comments:
- ATP cannot be replaced by GTP, CTP, UTP, ADP or AMP.
- The reaction involves the formation of a new alpha (1''->2') glycosidic bond between the two ribosyl moieties, with concomitant displacement of the adenine moiety of ATP.
- The 2'-(5-triphosphoribosyl)-3'-dephospho-CoA produced can be transferred by EC 2.7.7.61 to the apo-[acyl-carrier-protein] subunit (gamma-subunit) of EC 4.1.3.6 thus converting it from an apo-enzyme into a holo-enzyme.
- Alternatively, it can be transferred to the apo-ACP subunit of malonate decarboxylase by the action of EC 2.7.7.66.
- Formerly EC 2.7.8.25.

Swiss-Prot proteins (76 in 71 organisms):
- Acinetobacter calcoaceticus: mdcB (Q9RGM3)
- Albidiferax ferrireducens (strain ATCC BAA-621 / DSM 15236 / T118) (Rhodoferax ferrireducens): citG (Q21VT1)
- Azotobacter vinelandii (strain DJ / ATCC BAA-1303): mdcB (C1DNP5)
- Citrobacter koseri (strain ATCC BAA-895 / CDC 4225-83 / SGSC4696): citG (A8AJJ2)
- Escherichia coli (strain 55989 / EAEC): citG (B7L8J6)
- Escherichia coli (strain ATCC 8739 / DSM 1576 / NBRC 3972 / NCIMB 8545 / WDCM 00012 / Crooks): citG (B1IYJ3)
- Escherichia coli (strain K12 / MC4100 / BW2952): citG (C4ZWA2)
- Escherichia coli (strain K12): citG (P77231)
- Escherichia coli (strain SE11): citG (B6I0S2)
- Escherichia coli (strain SMS-3-5 / SECEC): citG (B1LKK5)
- Escherichia coli (strain UTI89 / UPEC): citG (Q1REU9)
- Escherichia coli O127:H6 (strain E2348/69 / EPEC): citG (B7UKQ5)
- Escherichia coli O139:H28 (strain E24377A / ETEC): citG (A7ZIZ9)
- Escherichia coli O157:H7: citG (P58161)
- Escherichia coli O17:K52:H18 (strain UMN026 / ExPEC): citG (B7N9L9)
- Escherichia coli O1:K1 / APEC: citG (A1A8P2)
- Escherichia coli O45:K1 (strain S88 / ExPEC): citG (B7MF26)
- Escherichia coli O6:H1 (strain CFT073 / ATCC 700928 / UPEC): citG (Q8FK04)
- Escherichia coli O6:K15:H31 (strain 536 / UPEC): citG (Q0TK59)
- Escherichia coli O7:K1 (strain IAI39 / ExPEC): citG (B7NLX3)
- Escherichia coli O8 (strain IAI1): citG (B7M4U5)
- Escherichia coli O81 (strain ED1a): citG (B7MRQ1)
- Escherichia coli O9:H4 (strain HS): citG (A7ZXP0)
- Escherichia fergusonii (strain ATCC 35469 / DSM 13698 / CCUG 18766 / IAM 14443 / JCM 21226 / LMG 7866 / NBRC 102419 / NCTC 12128 / CDC 0568-73): citG (B7LWM0)
- Haemophilus ducreyi (strain 35000HP / ATCC 700724): citG (O30827)
- Haemophilus influenzae (strain ATCC 51907 / DSM 11121 / KW20 / Rd): citXG (P44458)
- Klebsiella pneumoniae: citG (P45414), mdcB (P71422)
- Lactiplantibacillus plantarum (strain ATCC BAA-793 / NCIMB 8826 / WCFS1) (Lactobacillus plantarum): citG (Q88XT4)
- Leuconostoc mesenteroides subsp. cremoris: citXG (O53080)
- Malonomonas rubra: mdcB (O06922)
- Pectobacterium atrosepticum (strain SCRI 1043 / ATCC BAA-672) (Erwinia carotovora subsp. atroseptica): citG (Q6D425)
- Pectobacterium carotovorum subsp. carotovorum (strain PC1): citG (C6DF89)
- Photobacterium profundum (strain SS9): citG (Q6LPV0)
- Pseudomonas aeruginosa (strain ATCC 15692 / DSM 22644 / CIP 104116 / JCM 14847 / LMG 12228 / 1C / PRS 101 / PAO1): mdcB (Q9I6S9)
- Pseudomonas aeruginosa (strain LESB58): mdcB (B7V2C0)
- Pseudomonas aeruginosa (strain UCBPP-PA14): mdcB (Q02UM6)
- Pseudomonas fluorescens (strain ATCC BAA-477 / NRRL B-23932 / Pf-5): mdcB (Q4K4F6)
- Pseudomonas fluorescens (strain Pf0-1): mdcB (Q3K5B6)
- Pseudomonas paraeruginosa (strain DSM 24068 / PA7) (Pseudomonas aeruginosa (strain PA7)): mdcB (A6UY04)
- Pseudomonas putida (Arthrobacter siderocapsulatus): mdcB (Q9Z452)
- Pseudomonas savastanoi pv. phaseolicola (strain 1448A / Race 6) (Pseudomonas syringae pv. phaseolicola (strain 1448A / Race 6)): mdcB (Q48PD2)
- Pseudomonas syringae pv. syringae (strain B728a): mdcB (Q4ZZA9)
- Pseudomonas syringae pv. tomato (strain ATCC BAA-871 / DC3000): mdcB (Q87V55)
- Salmonella arizonae (strain ATCC BAA-731 / CDC346-86 / RSK2980): citG (A9MKG0)
- Salmonella choleraesuis (strain SC-B67): citG1 (Q57TJ8), citG2 (Q57RV7)
- Salmonella gallinarum (strain 287/91 / NCTC 13346): citG (B5RG98)
- Salmonella paratyphi A (strain ATCC 9150 / SARB42): citG1 (Q5PKJ2), citG2 (Q5PMA7)
- Salmonella typhi: citG1 (Q8Z9M0), citG2 (Q8Z8J2)
- Salmonella typhimurium (strain LT2 / SGSC1412 / ATCC 700720): citG1 (Q8ZRX9), citG2 (Q8ZR14)
- Shigella boydii serotype 18 (strain CDC 3083-94 / BS512): citG (B2TTH6)
- Shigella flexneri: citG (Q7UDF6)
- Shigella flexneri serotype 5b (strain 8401): citG (Q0T703)
- Shigella sonnei (strain Ss046): citG (Q3Z4I0)
- Streptococcus equi subsp. equi (strain 4047): citG (C0M6C1)
- Streptococcus equi subsp. zooepidemicus (strain H70): citG (C0MFF6)
- Streptococcus equi subsp. zooepidemicus (strain MGCS10565): citG (B4U2X5)
- Streptococcus mutans serotype c (strain ATCC 700610 / UA159): citG (Q8DUC9)
- Streptococcus pyogenes serotype M1: citG (P58159)
- Streptococcus pyogenes serotype M18 (strain MGAS8232): citG (Q8P102)
- Streptococcus pyogenes serotype M2 (strain MGAS10270): citG (Q1JGR7)
- Streptococcus pyogenes serotype M28 (strain MGAS6180): citG (Q48TH6)
- Streptococcus pyogenes serotype M3 (strain ATCC BAA-595 / MGAS315): citG (P0DA30)
- Streptococcus pyogenes serotype M3 (strain SSI-1): citG (P0DA31)
- Streptococcus pyogenes serotype M4 (strain MGAS10750): citG (Q1J6I6)
- Streptococcus pyogenes serotype M49 (strain NZ131): citG (B5XLM1)
- Streptococcus pyogenes serotype M5 (strain Manfredo): citG (A2REF2)
- Streptococcus pyogenes serotype M6 (strain ATCC BAA-946 / MGAS10394): citG (Q5XC41)
- Stutzerimonas stutzeri (strain A1501) (Pseudomonas stutzeri): mdcB (A4VRZ0)
- Vibrio cholerae serotype O1 (strain ATCC 39315 / El Tor Inaba N16961): citG (Q9KTT7)
- Vibrio cholerae serotype O1 (strain M66-2): citG (C3LT54)
- Weissella paramesenteroides (Leuconostoc paramesenteroides): citXG (Q9RLT3)
